YrkD regulon
Bacillus amyloliquefaciens FZB42, RegPrecise 3

Biological process: Multidrug resistance
Regulator family: CsoR
Regulator locus tag: RBAM_005420
Regulog: YrkD - Bacillales
Regulator type: Transcription factor
Regulation mode: repressor
Size: 7 genes in 2 operons
Method: comparative genomics reconstruction; positions are relative to the first gene's start codon

Regulated operons:
Operon yrkD
  Site: ATACCTGTAAGGGTAT at -127 (score 5.8)
  yrkD (RBAM_005420): Transcriptional regulator, RcnR family
Operon yrkE-RBAM_005440-yrkF-yrkH-yrkI-yrkJ
  Sites: ATACCCCTACCGGTAT at -104 (score 5.7); ATACCCCCAGGGGTAA at -40 (score 5.2)
  yrkE (RBAM_005430): Putative sulfur reduction protein
  RBAM_005440: Rhodanese-like domain protein
  yrkF (RBAM_005450): Rhodanese-like domain protein
  yrkH (RBAM_005460): Zn-dependent hydroxyacylglutathione hydrolase / Rhodanese-like domain protein
  yrkI (RBAM_005470): Rhodanese-like domain protein
  yrkJ (RBAM_005480): Predicted permease
